Automatic matches of the figure's words to Homo sapiens gene names (unchecked): EGFR, ALK, RET, FGFR3, ROS1, NTRK1, NF1, KRAS, PIK3CA, PTEN, BRAF, AKT1

Caption: Non–small cell lung cancer tumorigenesis pathways and mutation frequencies are illustrated. Pathway representations show the genes assessed and the number of patients who had mutations identified. Mutation counts are of pathogenic single nucleotide variants unless otherwise specified.
Paper: Spectrum of driver mutations and clinical impact of circulating tumor DNA analysis in non–small cell lung cancer: Analysis of over 8000 cases. Philip C. Mack, et al. Cancer. 2020 Jul 15;126(14):3219-3228. PMC7383626, F1
Pathway figure: Non–small cell lung cancer tumorigenesis pathways and mutation frequencies are illustrated
